Relations of Homo sapiens MIR6838 in Comparative Toxicogenomics Database, through Pathway Commons

MIR6838 is affected by aflatoxin B1 [PMID 30157460].